Organism: Clostridium beijerincki NCIMB 8052
Source: RegPrecise 3
Regulator type: Transcription factor
Regulation mode: repressor
Size: 5 genes in 4 operons
Method: comparative genomics reconstruction; positions are relative to the first gene's start codon

Regulated operons:
- sbpA. Site: AAAATCCTACTAAACATATATGAATAT at -98 (score 5.8). Genes: sbpA (Cbei_4193): Sulfate-binding protein Sbp.
- mccB-Cbei_0630. Site: TAAAACACAGTAAACAAATAAGAATAA at -140 (score 5.7). Genes: mccB (Cbei_0629): Cystathionine gamma-lyase (EC 4.4.1.1); Cbei_0630: Cystathionine beta-synthase (EC 4.2.1.22).
- tcyP. Site: ATAAATATACTAATTATATAGGAATTG at -48 (score 5.3). Genes: tcyP (Cbei_4344): L-cystine uptake protein TcyP.
- sbpA. Site: TAATTCCCATTGAAATAATAGGAATTA at -170 (score 5.3). Genes: sbpA (Cbei_4194): Sulfate-binding protein Sbp.

Regulon: CymR regulon
Biological process: Cysteine metabolism
Regulator family: Rrf2
Regulator locus tag: Cbei_1748
Regulog: CymR - Clostridia-1
